Level of organisation: Cellular
Cell type: eukaryotic cell
Component: object lysosome (GO:0005764), action functional change
Upstream events: Inhibition, Phospholipase A; Binding of substrate, endocytic receptor
Downstream events: Occurrence, Cytoplasmic vacuolization (hepatocyte); Occurrence, Ballooning degeneration (hepatocyte); Occurrence, Cytoplasmic vacuolization (Bile duct cell); Occurrence, Cytoplasmic vacuolization (kupffer cell); Disruption, Lysosome

Name: Disturbance, Lysosomal function
Key event 831, AOP-Wiki

Part of:
- Phospholipase A2 (LPLA2) inhibitors leading to hepatotoxicity (AOP 130, as key event)
- Receptor mediated endocytosis and lysosomal overload leading to kidney toxicity (AOP 257, as key event)